Pathway figure: Aspartate metabolism in solid tumor
Paper: Amino acid metabolism in health and disease. Zhe-Nan Ling, et al. Signal Transduct Target Ther. 2023;8(NA):345. PMC10497558, F6
Text mining of the figure suggests these Homo sapiens genes: KRAS, SLC1A3, SLC25A22, LCK, SLC25A13, ASNS, ATF4, ZBTB1

Caption: Aspartate metabolism in solid tumor. The high expression of SLC1A3 in tumor cells promoted the absorption of aspartate, supplemented the low aspartate state caused by ASNase, and produced resistance to ASNase therapy. SLC25A22 expressed on mitochondria can increase the intake of mitochondrial aspartate, promote mitochondrial function and reduce oxidative stress. KRAS activates NRF2-ATF4 axis through PI3K/AKT signaling pathway, promotes ASNS transcription and increases intracellular asparagine concentration. Asparagine (Asn) can bind to SRC family tyrosine kinase LCK to assist in phosphorylation of LCK at Tyr394. Enhance LCK activity and T cell receptor signaling, and promote AKT, RAS activation. Asparagine can inhibit AMPK signaling pathway activity by binding to LKB1. In T lymphocytic leukemia cells, ATF4 binds to ASNS gene promoter through ZBTB1 (Zinc Finger and BTB domain-containing protein 1), promotes ASNS transcription, increases intracellular Asparagine concentration. Created with BioRender.com. (The red blunt line represents inhibition)
